A lipid-related gene of Homo sapiens (LIPID MAPS Proteome Database).

Summary: This gene encodes a transcription factor that binds to the sterol regulatory element-1 (SRE1), which is a decamer flanking the low density lipoprotein receptor gene and some genes involved in sterol biosynthesis. The protein is synthesized as a precursor that is attached to the nuclear membrane and endoplasmic reticulum. Following cleavage, the mature protein translocates to the nucleus and activates transcription by binding to the SRE1. Sterols inhibit the cleavage of the precursor, and the mature nuclear form is rapidly catabolized, thereby reducing transcription. The protein is a member of the basic helix-loop-helix-leucine zipper (bHLH-Zip) transcription factor family. This gene is located within the Smith-Magenis syndrome region on chromosome 17. Two transcript variants encoding different isoforms have been found for this gene. [provided by RefSeq, Jul 2008]
Function: Transcriptional activator required for lipid homeostasis. Regulates transcription of the LDL receptor gene as well as the fatty acid and to a lesser degree the cholesterol synthesis pathway (By similarity). Binds to the sterol regulatory element 1 (SRE-1) (5'-ATCACCCCAC-3'). Has dual sequence specificity binding to both an E-box motif (5'-ATCACGTGA-3') and to SRE-1 (5'-ATCACCCCAC-3').
Ptm: At low cholesterol the SCAP/SREBP complex is recruited into COPII vesicles for export from the ER. In the Golgi complex SREBPs are cleaved sequentially by site-1 and site-2 protease. The first cleavage by site-1 protease occurs within the luminal loop, the second cleavage by site-2 protease occurs within the first transmembrane domain and releases the transcription factor from the Golgi membrane. Apoptosis triggers cleavage by the cysteine proteases caspase-3 and caspase-7.
Ptm: Phosphorylated by AMPK, leading to suppress protein processing and nuclear translocation, and repress target gene expression. Phosphorylation at Ser-402 by SIK1 represses activity possibly by inhibiting DNA-binding (By similarity).
Similarity: Belongs to the SREBP family.
Similarity: Contains 1 bHLH (basic helix-loop-helix) domain.
Subcellular Location: Endoplasmic reticulum membrane; Multi-pass membrane protein. Golgi apparatus membrane; Multi-pass membrane protein. Cytoplasmic vesicle, COPII-coated vesicle membrane; Multi-pass membrane protein. Note=Moves from the endoplasmic reticulum to the Golgi in the absence of sterols.
Subcellular Location: Isoform SREBP-1aDelta: Nucleus {ECO
Subcellular Location: Isoform SREBP-1cDelta: Nucleus {ECO
Subcellular Location: Processed sterol regulatory element-binding protein 1: Nucleus.
Subunit: Forms a tight complex with SCAP in the ER membrane. Efficient DNA binding of the soluble transcription factor fragment requires dimerization with another bHLH protein. Interacts with LMNA.
Tissue Specificity: Expressed in a wide variety of tissues, most abundant in liver and adrenal gland. In fetal tissues lung and liver shows highest expression. Isoform SREBP-1C predominates in liver, adrenal gland and ovary, whereas isoform SREBP-1A predominates in hepatoma cell lines. Isoform SREBP-1A and isoform SREBP-1C are found in kidney, brain, white fat, and muscle.
KEGG pathways: AMPK signaling pathway; Non-alcoholic fatty liver disease (NAFLD)
GO function: chromatin binding (IEA); DNA binding (ISS); sequence-specific DNA binding (IEA); sequence-specific DNA binding transcription factor activity (IDA); sterol response element binding (IDA)
GO process: aging (IEA); cellular lipid metabolic process (TAS); cellular response to fatty acid (IEA); cellular response to starvation (ISS); cholesterol metabolic process (IEA); circadian rhythm (IEA); insulin receptor signaling pathway (IEA); lipid biosynthetic process (ISS); lipid metabolic process (TAS); lung development (IEA); negative regulation of insulin secretion (IEA); negative regulation of transcription from RNA polymerase II promoter (IEA); positive regulation of cholesterol biosynthetic process (IEA); positive regulation of histone deacetylation (IEA); positive regulation of transcription from RNA polymerase II promoter (IDA); positive regulation of triglyceride biosynthetic process (ISS); regulation of fatty acid metabolic process (IEA); regulation of heart rate by chemical signal (IEA); regulation of transcription from RNA polymerase II promoter (TAS); response to cAMP (IEA); response to drug (IEA); response to food (IEA); response to glucagon (IEA); response to glucose (IEA); response to progesterone (IEA); response to retinoic acid (IEA); small molecule metabolic process (TAS); transcription, DNA-templated (IEA)
GO component: cytoplasm (ISS); cytoplasmic vesicle (IEA); cytosol (TAS); endoplasmic reticulum (IDA); endoplasmic reticulum membrane (TAS); Golgi membrane (TAS); integral component of membrane (IEA); nuclear envelope (TAS); nucleoplasm (TAS); nucleus (IDA); protein complex (IEA)
Domains: Myc-type, basic helix-loop-helix (bHLH) domain

This is SREBF1, sterol regulatory element binding transcription factor 1 (Homo sapiens).